EC 5.5.1.9: cycloeucalenol cycloisomerase

Reaction catalysed:
- cycloeucalenol = obtusifoliol
Other names: cycloeucalenol--obtusifoliol isomerase
Comments:
- Opens the cyclopropane ring of a number of related 4alpha-methyl-9beta-19-cyclosterols, but not those with a 4beta-methyl group, with formation of an 8(9) double bond.
- Involved in the synthesis of plant sterols.
Class: Isomerases (EC 5.-.-.-) > Intramolecular lyases (EC 5.5.-.-) > Intramolecular lyases (EC 5.5.1.-)
Rhea reactions: cycloeucalenol = obtusifoliol (RHEA:22800)

Swiss-Prot proteins (1 in 1 organisms):
- Arabidopsis thaliana (Mouse-ear cress): CPI1 (Q9M643)
